iSSON_1240: Cofactor and Prosthetic Group Biosynthesis (part 1 of 2)
Organism: Shigella sonnei Ss046
223 reactions and 177 genes.

reaction | equation | compartment | EC | gene rule | PMID
ACPS1: Acyl-carrier protein synthase | Apoprotein + CoA → Acyl carrier protein + H+ + Adenosine 3',5'-bisphosphate | cytosol | 2.7.8.7 | yhhU [SSON_3713] or acpS [SSON_2687] | -
ADCS: 4-amino-4-deoxychorismate synthase | Chorismate + L-Glutamine → 4-amino-4-deoxychorismate + L-Glutamate | cytosol | 2.6.1.85 | pabA [SSON_3491] and pabB [SSON_1348] | -
ADCL: 4-aminobenzoate synthase | 4-amino-4-deoxychorismate → 4-Aminobenzoate + H+ + Pyruvate | cytosol | 4.1.3.38 | pabC [SSON_1116] | -
DHPS2: Dihydropteroate synthase | 4-Aminobenzoate + 6-hydroxymethyl-dihydropterin pyrophosphate → Dihydropteroate + Diphosphate | cytosol | 2.5.1.15 | folP [SSON_3325] | -
DHFS: Dihydrofolate synthase | ATP + Dihydropteroate + L-Glutamate → ADP + 7,8-Dihydrofolate + H+ + Phosphate | cytosol | 6.3.2.12, 6.3.2.17 | folC [SSON_2373] | -
DHFR: Dihydrofolate reductase | 7,8-Dihydrofolate + H+ + NADPH ⇌ NADP+ + 5,6,7,8-Tetrahydrofolate | cytosol | 1.5.1.3 | ydgB [SSON_1554] or folA [SSON_0056] | -
DXPS: 1-deoxy-D-xylulose 5-phosphate synthase | Glyceraldehyde 3-phosphate + H+ + Pyruvate → CO2 + 1-deoxy-D-xylulose 5-phosphate | cytosol | 2.2.1.7 | dxs [SSON_0397] | -
DXPRIi: 1-deoxy-D-xylulose reductoisomerase | 1-deoxy-D-xylulose 5-phosphate + H+ + NADPH → 2-C-methyl-D-erythritol 4-phosphate + NADP+ | cytosol | 1.1.1.267 | yaeM [SSON_0185] | -
MEPCT: 2-C-methyl-D-erythritol 4-phosphate cytidylyltransferase | 2-C-methyl-D-erythritol 4-phosphate + CTP + H+ → 4-(cytidine 5'-diphospho)-2-C-methyl-D-erythritol + Diphosphate | cytosol | 2.7.7.60 | ygbP [SSON_2895] | -
CDPMEK: 4-(cytidine 5'-diphospho)-2-C-methyl-D-erythritol kinase | 4-(cytidine 5'-diphospho)-2-C-methyl-D-erythritol + ATP → 2-phospho-4-(cytidine 5'-diphospho)-2-C-methyl-D-erythritol + ADP + H+ | cytosol | 2.7.1.148 | ychB [SSON_1970] | -
MECDPS: 2-C-methyl-D-erythritol 2,4-cyclodiphosphate synthase | 2-phospho-4-(cytidine 5'-diphospho)-2-C-methyl-D-erythritol → 2-C-methyl-D-erythritol 2,4-cyclodiphosphate + CMP | cytosol | 4.6.1.12 | ygbB [SSON_2894] | -
MECDPDH5: 2C-methyl-D-erythritol 2,4 cyclodiphosphate dehydratase | 2-C-methyl-D-erythritol 2,4-cyclodiphosphate + 2 Flavodoxin reduced + H+ → 2 Flavodoxin semi oxidized + 1-hydroxy-2-methyl-2-(E)-butenyl 4-diphosphate + H2O | cytosol | - | (fldB [SSON_3048] and gcpE [SSON_2597]) or (fldA [SSON_0638] and gcpE [SSON_2597]) | -
DMPPS: 1-hydroxy-2-methyl-2-(E)-butenyl 4-diphosphate reductase (dmpp) | 1-hydroxy-2-methyl-2-(E)-butenyl 4-diphosphate + H+ + NADH → Dimethylallyl diphosphate + H2O + NAD+ | cytosol | 1.17.1.2 | lytB [SSON_0034] | -
DMATT: Dimethylallyltranstransferase | Dimethylallyl diphosphate + Isopentenyl diphosphate → Geranyl diphosphate + Diphosphate | cytosol | 2.5.1.1 | ispA [SSON_0398] | -
GRTT: Geranyltranstransferase | Geranyl diphosphate + Isopentenyl diphosphate → Farnesyl diphosphate + Diphosphate | cytosol | 2.5.1.10 | ispA [SSON_0398] | -
HEMEOS: Heme O synthase | Farnesyl diphosphate + H2O + Protoheme → Heme O + Diphosphate | cytosol | 2.5.1.- | cyoE [SSON_0411] | -
OCTDPS: Octaprenyl pyrophosphate synthase | Farnesyl diphosphate + 5 Isopentenyl diphosphate → All-trans-Octaprenyl diphosphate + 5 Diphosphate | cytosol | 2.5.1.90 | ispB [SSON_3335] | -
DHNAOT4: 1,4-dihydroxy-2-naphthoate octaprenyltransferase | 1,4-Dihydroxy-2-naphthoate + H+ + All-trans-Octaprenyl diphosphate → 2-Demethylmenaquinol 8 + CO2 + Diphosphate | cytosol | 2.5.1.74 | menA [SSON_4099] | -
AMMQLT8: S-adenosylmethione:2-demthylmenaquinole methyltransferase (menaquinone 8) | 2-Demethylmenaquinol 8 + S-Adenosyl-L-methionine → S-Adenosyl-L-homocysteine + H+ + Menaquinol 8 | cytosol | 2.1.1.163 | ubiE [SSON_4008] | -
HBZOPT: Hydroxybenzoate octaprenyltransferase | 4-Hydroxybenzoate + All-trans-Octaprenyl diphosphate → 3-Octaprenyl-4-hydroxybenzoate + Diphosphate | cytosol | 2.5.1.39 | ubiA [SSON_4220] | -
OPHBDC: Octaprenyl-hydroxybenzoate decarboxylase | 3-Octaprenyl-4-hydroxybenzoate + H+ → 2-Octaprenylphenol + CO2 | cytosol | 4.1.1.98 | yigC [SSON_4016] and ubiX [SSON_2369] | -
OPHHX: 2-Octaprenylphenol hydroxylase | 2-Octaprenylphenol + 0.5 O2 → 2-Octaprenyl-6-hydroxyphenol | cytosol | - | yigR [SSON_4010] | -
OHPHM: 2-octaprenyl-6-hydroxyphenol methylase | 2-Octaprenyl-6-hydroxyphenol + S-Adenosyl-L-methionine → 2-Octaprenyl-6-methoxyphenol + S-Adenosyl-L-homocysteine + H+ | cytosol | 2.1.1.222 | ubiG [SSON_2290] | -
OMPHHX: 2-octaprenyl-6-methoxyphenol hydroxylase | 2-Octaprenyl-6-methoxyphenol + 0.5 O2 → 2-Octaprenyl-6-methoxy-1,4-benzoquinol | cytosol | - | ubiH [SSON_3060] | -
OMBZLM: 2-Octaprenyl-6-methoxy-benzoquinol methylase | 2-Octaprenyl-6-methoxy-1,4-benzoquinol + S-Adenosyl-L-methionine → 2-Octaprenyl-3-methyl-6-methoxy- 1,4-benzoquinol + S-Adenosyl-L-homocysteine + H+ | cytosol | 2.1.1.201 | ubiE [SSON_4008] | -
OMMBLHX: 2-Octaprenyl-3-methyl-6-methoxy-1,4-benzoquinol hydroxylase | 2-Octaprenyl-3-methyl-6-methoxy- 1,4-benzoquinol + 0.5 O2 → 2-Octaprenyl-3-methyl-5-hydroxy-6-methoxy-1,4-benzoquinol | cytosol | - | yleB [SSON_0616] | -
DMQMT: 3-Dimethylubiquinonol 3-methyltransferase | 2-Octaprenyl-3-methyl-5-hydroxy-6-methoxy-1,4-benzoquinol + S-Adenosyl-L-methionine → S-Adenosyl-L-homocysteine + H+ + Ubiquinol-8 | cytosol | 2.1.1.64 | ubiG [SSON_2290] | -
OMMBLHX3: 2-Octaprenyl-3-methyl-6-methoxy-1,4-benzoquinol hydroxylase (anaerobic) | 2-Octaprenyl-3-methyl-6-methoxy- 1,4-benzoquinol + 2 ATP + 3 H2O + NAD+ → 2-Octaprenyl-3-methyl-5-hydroxy-6-methoxy-1,4-benzoquinol + 2 ADP + 3 H+ + NADH + 2 Phosphate | cytosol | - | - | -
OMPHHX3: 2-octaprenyl-6-methoxyphenol hydroxylase (anaerobic) | 2-Octaprenyl-6-methoxyphenol + 2 ATP + 3 H2O + NAD+ → 2-Octaprenyl-6-methoxy-1,4-benzoquinol + 2 ADP + 3 H+ + NADH + 2 Phosphate | cytosol | - | - | -
OPHHX3: 2-Octaprenylphenol hydroxylase (anaerobic) | 2-Octaprenylphenol + 2 ATP + 3 H2O + NAD+ → 2-Octaprenyl-6-hydroxyphenol + 2 ADP + 3 H+ + NADH + 2 Phosphate | cytosol | - | - | -
UDCPDPS: Undecaprenyl diphosphate synthase | Farnesyl diphosphate + 8 Isopentenyl diphosphate → 8 Diphosphate + Undecaprenyl diphosphate | cytosol | 2.5.1.31 | yaeS [SSON_0186] | -
IPDDI: Isopentenyl-diphosphate D-isomerase | Isopentenyl diphosphate ⇌ Dimethylallyl diphosphate | cytosol | 5.3.3.2 | SSON_3042 | -
IPDPS: 1-hydroxy-2-methyl-2-(E)-butenyl 4-diphosphate reductase (ipdp) | 1-hydroxy-2-methyl-2-(E)-butenyl 4-diphosphate + H+ + NADH → H2O + Isopentenyl diphosphate + NAD+ | cytosol | 1.17.1.2 | lytB [SSON_0034] | -
MECDPDH2: 2C-methyl-D-erythritol 2,4 cyclodiphosphate dehydratase | 2-C-methyl-D-erythritol 2,4-cyclodiphosphate + NADH → 1-hydroxy-2-methyl-2-(E)-butenyl 4-diphosphate + H2O + NAD+ | cytosol | - | gcpE [SSON_2597] | -
PDX5PS: Pyridoxine 5'-phosphate synthase | 1-deoxy-D-xylulose 5-phosphate + NAD+ + O-Phospho-4-hydroxy-L-threonine → CO2 + 2 H2O + H+ + NADH + Pyridoxine 5'-phosphate + Phosphate | cytosol | - | pdxA [SSON_0060] and pdxJ [SSON_2688] | -
PDX5PO2: Pyridoxine 5'-phosphate oxidase (anaerboic | NAD+ + Pyridoxine 5'-phosphate → H+ + NADH + Pyridoxal 5'-phosphate | cytosol | - | - | -
ALATA_D2: D-alanine transaminase | D-Alanine + Pyridoxal 5'-phosphate → Pyridoxamine 5'-phosphate + Pyruvate | cytosol | - | glyA [SSON_2634] or ybjU [SSON_0856] | -
HYPOE: Hypothetical enyme | H2O + Pyridoxamine 5'-phosphate → Phosphate + Pyridoxamine | cytosol | 3.1.3.74 | - | -
PYDAMK: Pyridoxamine kinase | ATP + Pyridoxamine → ADP + H+ + Pyridoxamine 5'-phosphate | cytosol | 2.7.1.35 | pdxK [SSON_2508] | -
PYAM5PO: Pyridoxamine 5'-phosphate oxidase | H2O + O2 + Pyridoxamine 5'-phosphate → Hydrogen peroxide + Ammonium + Pyridoxal 5'-phosphate | cytosol | 1.4.3.5 | pdxH [SSON_1518] | -
ALATA_L2: Alanine transaminase | L-Alanine + Pyridoxal 5'-phosphate → Pyridoxamine 5'-phosphate + Pyruvate | cytosol | - | ybjU [SSON_0856] or glyA [SSON_2634] | -
PYDXPP: Pyridoxal 5-phosphate phosphatase | H2O + Pyridoxal 5'-phosphate → Phosphate + Pyridoxal | cytosol | 3.1.3.74 | cof [SSON_0434] or yigL [SSON_4000] | -
PYDXK: Pyridoxal kinase | ATP + Pyridoxal → ADP + H+ + Pyridoxal 5'-phosphate | cytosol | 2.7.1.35 | pdxY [SSON_1520] or pdxK [SSON_2508] | -
PDX5POi: Pyridoxine 5'-phosphate oxidase | O2 + Pyridoxine 5'-phosphate → Hydrogen peroxide + Pyridoxal 5'-phosphate | cytosol | 1.4.3.5 | pdxH [SSON_1518] | -
PDXPP: Pyridoxine 5-phosphate phosphatase | H2O + Pyridoxine 5'-phosphate → Phosphate + Pyridoxine | cytosol | 3.1.3.74 | - | -
PYDXNK: Pyridoxine kinase | ATP + Pyridoxine → ADP + H+ + Pyridoxine 5'-phosphate | cytosol | 2.7.1.35 | pdxK [SSON_2508] | -
THZPSN3: Thiazole phosphate synthesis | ATP + Dehydroglycine + 1-deoxy-D-xylulose 5-phosphate + H+ + IscS with bound sulfur + NADPH → 4-Methyl-5-(2-phosphoethyl)-thiazole + AMP + CO2 + 2 H2O + IscS sulfur acceptor protein + NADP+ + Diphosphate | cytosol | - | yfhO [SSON_2612] and thiF [SSON_4165] and thiH [SSON_4162] and yajK [SSON_0400] and thiS [SSON_4164] | -
TMPPP: Thiamine-phosphate diphosphorylase | 2-Methyl-4-amino-5-hydroxymethylpyrimidine diphosphate + 4-Methyl-5-(2-phosphoethyl)-thiazole + H+ → Diphosphate + Thiamin monophosphate | cytosol | 2.5.1.3 | thiE [SSON_4166] | -
TMPK: Thiamine-phosphate kinase | ATP + Thiamin monophosphate → ADP + Thiamine diphosphate | cytosol | 2.7.4.16 | thiL [SSON_0394] | -
ThDPAT: ThDP adenylyl transferase | ADP + H+ + Thiamine diphosphate → Adenosine thiamine triphosphate + Phosphate | cytosol | 2.7.7 | - | -
TDP: Thiamin pyrophosphatase | H2O + Thiamine diphosphate → H+ + Phosphate + Thiamin monophosphate | cytosol | 3.6.1.-, 3.6.1.15 | SSON_1152 | -
ICYSDS: ISC Cysteine desulfuration | L-Cysteine + IscS sulfur acceptor protein → L-Alanine + IscS with bound sulfur | cytosol | - | yfhO [SSON_2612] | -
AOXSr2: 8-amino-7-oxononanoate synthase | L-Alanine + Pimeloyl-[acyl-carrier protein] → 8-Amino-7-oxononanoate + Acyl carrier protein + CO2 | cytosol | 2.3.1.47 | bioF [SSON_0755] | -
AMAOTr: Adenosylmethionine-8-amino-7-oxononanoate transaminase | 8-Amino-7-oxononanoate + S-Adenosyl-L-methionine ⇌ S-Adenosyl-4-methylthio-2-oxobutanoate + 7,8-Diaminononanoate | cytosol | 2.6.1.62 | bioA [SSON_0753] | -
DBTS: Dethiobiotin synthase | ATP + CO2 + 7,8-Diaminononanoate → ADP + Dethiobiotin + 3 H+ + Phosphate | cytosol | 6.3.3.3 | bioD [SSON_0757] | -
BTS5: Biotin synthase | [2Fe-2S] iron-sulfur cluster + S-Adenosyl-L-methionine + Dethiobiotin → [2Fe-1S] desulfurated iron-sulfur cluster + Biotin + 5'-Deoxyadenosine + H+ + L-Methionine | cytosol | - | bioB [SSON_0754] | -
I2FE2SR: ISC [2Fe-2S] regeneration | [2Fe-1S] desulfurated iron-sulfur cluster + IscS with bound sulfur + IscU scaffold protein → 4 H+ + IscS sulfur acceptor protein + IscU with bound [2Fe-2S] cluster | cytosol | - | yfhO [SSON_2612] and SSON_2611 | -
I2FE2SS2: ISC [2Fe-2S] Synthesis II | FADH2 + 2 Fe2+ + 2 IscS with bound sulfur + IscU with bound [2Fe-2S] cluster → FAD + 6 H+ + 2 IscS sulfur acceptor protein + IscU with two bound [2Fe-2S] clusters | cytosol | - | cyaY [SSON_3980] and yfhO [SSON_2612] and SSON_2611 | -
I4FE4SR: ISC [4Fe-4S] Reduction | FADH2 + 2 H+ + IscU with two bound [2Fe-2S] clusters → FAD + IscU with bound [4Fe-4S] cluster | cytosol | - | SSON_2611 | -
I4FE4ST: ISC [4Fe-4S] Transfer | 4 H+ + IscU with bound [4Fe-4S] cluster → [4Fe-4S] iron-sulfur cluster + IscU scaffold protein | cytosol | - | yfhF [SSON_2610] and SSON_2611 | -
FESD1s: Iron-sulfur cluster damage (peroxide, spontaneous) | 2 [4Fe-4S] iron-sulfur cluster + Hydrogen peroxide + 2 H+ → 2 [3Fe-4S] damaged iron-sulfur cluster + 2 Iron (Fe3+) + 2 H2O | cytosol | - | none (spontaneous) | -
FESR: Iron-sulfur cluster repair | [3Fe-4S] damaged iron-sulfur cluster + Fe2+ → [4Fe-4S] iron-sulfur cluster | cytosol | - | ytfE [SSON_4394] | -
FESD2s: Iron-sulfur cluster damage (nitrous oxide, spontaneous) | 2 [4Fe-4S] iron-sulfur cluster + 2 H+ + 2 Nitric oxide → 2 [3Fe-4S] damaged iron-sulfur cluster + 2 Iron (Fe3+) + H2O + Nitrous oxide | cytosol | - | none (spontaneous) | -
FE3Ri: Fe(III) reduction | FADH2 + 2 Iron (Fe3+) → FAD + 2 Fe2+ + 2 H+ | cytosol | - | ubiB [SSON_4017] | -
FCLT: Ferrochelatase | Fe2+ + Protoporphyrin → 2 H+ + Protoheme | cytosol | 4.99.1.1 | hemH [SSON_0462] | -
I2FE2SS: ISC [2Fe-2S] Synthesis | FADH2 + 2 Fe2+ + 2 IscS with bound sulfur + IscU scaffold protein → FAD + 6 H+ + 2 IscS sulfur acceptor protein + IscU with bound [2Fe-2S] cluster | cytosol | - | cyaY [SSON_3980] and yfhO [SSON_2612] and SSON_2611 | -
I2FE2ST: ISC [2Fe-2S] Transfer | 4 H+ + IscU with bound [2Fe-2S] cluster → [2Fe-2S] iron-sulfur cluster + IscU scaffold protein | cytosol | - | yfhF [SSON_2610] and SSON_2611 | -
S2FE2SS: SUF [2Fe-2S] Synthesis | ATP + FADH2 + 2 Fe2+ + H2O + SufBCD scaffold complex + 2 SufSE with bound sulfur → ADP + FAD + 7 H+ + Phosphate + SufBCD with bound [2Fe-2S] cluster + 2 SufSE sulfur acceptor complex | cytosol | - | cyaY [SSON_3980] and ynhE [SSON_1473] and ynhD [SSON_1474] and ynhC [SSON_1475] and ynhA [SSON_1477] and SSON_1476 | -
S2FE2SS2: SUF [2Fe-2S] Synthesis II | ATP + FADH2 + 2 Fe2+ + H2O + SufBCD with bound [2Fe-2S] cluster + 2 SufSE with bound sulfur → ADP + FAD + 7 H+ + Phosphate + SufBCD with two bound [2Fe-2S] clusters + 2 SufSE sulfur acceptor complex | cytosol | - | cyaY [SSON_3980] and ynhE [SSON_1473] and ynhD [SSON_1474] and ynhC [SSON_1475] and ynhA [SSON_1477] and SSON_1476 | -
S4FE4SR: SUF [4Fe-4S] Reduction | FADH2 + 2 H+ + SufBCD with two bound [2Fe-2S] clusters → FAD + SufBCD with bound [4Fe-4S] cluster | cytosol | - | ynhE [SSON_1473] and ynhD [SSON_1474] and ynhC [SSON_1475] | -
S4FE4ST: SUF [4Fe-4S] Transfer | 4 H+ + SufBCD with bound [4Fe-4S] cluster → [4Fe-4S] iron-sulfur cluster + SufBCD scaffold complex | cytosol | - | ydiC [SSON_1472] and ynhE [SSON_1473] and ynhD [SSON_1474] and ynhC [SSON_1475] | -
LIPOS: Lipoate synthase | [4Fe-4S] iron-sulfur cluster + 2 S-Adenosyl-L-methionine + H+ + NAD+ + Octanoate (protein bound) → [2Fe-2S] iron-sulfur cluster + 2 5'-Deoxyadenosine + 2 Fe2+ + Lipoate (protein bound) + 2 L-Methionine + NADH | cytosol | - | lipA [SSON_0582] | -
5DOAN: 5'-deoxyadenosine nuclosidase | 5'-Deoxyadenosine + H2O → 5'-deoxyribose + Adenine | cytosol | - | pfs [SSON_0171] | -
SHCHF: Sirohydrochlorin ferrochelatase | Fe2+ + Sirohydrochlorin → 3 H+ + Siroheme | cytosol | 4.99.1.4 | cysG [SSON_3499] | -
S2FE2SR: SUF [2Fe-2S] regeneration | [2Fe-1S] desulfurated iron-sulfur cluster + ATP + H2O + SufBCD scaffold complex + SufSE with bound sulfur → ADP + 5 H+ + Phosphate + SufBCD with bound [2Fe-2S] cluster + SufSE sulfur acceptor complex | cytosol | - | ynhE [SSON_1473] and ynhD [SSON_1474] and ynhC [SSON_1475] and ynhA [SSON_1477] and SSON_1476 | -
S2FE2ST: SUF [2Fe-2S] Transfer | 4 H+ + SufBCD with bound [2Fe-2S] cluster → [2Fe-2S] iron-sulfur cluster + SufBCD scaffold complex | cytosol | - | ydiC [SSON_1472] and ynhE [SSON_1473] and ynhD [SSON_1474] and ynhC [SSON_1475] | -
SCYSDS: SUF Cysteine desulfuration | L-Cysteine + SufSE sulfur acceptor complex → L-Alanine + SufSE with bound sulfur | cytosol | - | ynhA [SSON_1477] and SSON_1476 | -
MOADSUx: MoaD sulfuration (nadh, assumed) | IscS with bound sulfur + MoaD Protein with bound AMP + NADH → AMP + IscS sulfur acceptor protein + MoaD Protein with thiocarboxylate + NAD+ | cytosol | - | yfhO [SSON_2612] and moaD [SSON_0763] | -
MPTS: Molybdopterin synthase | Cyclic pyranopterin monophosphate + Copper + 2 MoaD Protein with thiocarboxylate → 5 H+ + 2 MoaD Protein with carboxylate + Molybdopterin | cytosol | - | moaD [SSON_0763] and moaE [SSON_0764] | -
MPTSS: Molybdopterin synthase sulfurylase | ATP + H+ + MoaD Protein with carboxylate → MoaD Protein with bound AMP + Diphosphate | cytosol | - | moeB [SSON_0808] | -
MPTAT: Molybdopterin adenylyltransferase | ATP + H+ + Molybdopterin → Adenylated molybdopterin + Diphosphate | cytosol | 2.7.7.75 | mog [SSON_0010] | -
BMOCOS: Bis-molybdenum cofactor synthase | Molybdenum cofactor + Adenylated molybdopterin → AMP + Bis-molybdenum cofactor + Copper | cytosol | - | moeA [SSON_0809] | -
BMOGDS1: Bis-molybdopterin guanine dinucleotide synthase (single GDP) | Bis-molybdenum cofactor + GTP + H+ → Bis-molybdopterin mono-guanine dinucleotide + Diphosphate | cytosol | - | mobA [SSON_4029] or (mobA [SSON_4029] and mobB [SSON_4028]) | -
BMOGDS2: Bis-molybdopterin guanine dinucleotide synthase | Bis-molybdopterin mono-guanine dinucleotide + GTP + H+ → Bis-molybdopterin guanine dinucleotide + Diphosphate | cytosol | - | mobA [SSON_4029] or (mobA [SSON_4029] and mobB [SSON_4028]) | -
BWCOS: Tungsten bispterin cofactor synthase | Adenylated molybdopterin + Tungsten binding cofactor → AMP + Tungsten bispterin cofactor + Copper | cytosol | - | moeA [SSON_0809] | -
BWCOGDS1: Tungsten bispterin guanine dinucleotide synthase (single GDP) | Tungsten bispterin cofactor + GTP + H+ → Tungsten bispterin cofactor mono-guanine dinucleotide + Diphosphate | cytosol | - | mobA [SSON_4029] or (mobA [SSON_4029] and mobB [SSON_4028]) | -
BWCOGDS2: Tungsten bispterin guanine dinucleotide synthase | Tungsten bispterin cofactor mono-guanine dinucleotide + GTP + H+ → Tungsten bispterin cofactor guanine dinucleotide + Diphosphate | cytosol | - | mobA [SSON_4029] or (mobA [SSON_4029] and mobB [SSON_4028]) | -
MOCOS: Molybdenum cofactor synthase | 2 H+ + Molybdate + Adenylated molybdopterin → AMP + Copper + H2O + Molybdenum cofactor | cytosol | - | moeA [SSON_0809] | -
MOCDS: Molybdopterin cytidine dinucleotide synthase | CTP + H+ + Molybdenum cofactor → Molybdopterin cytosine dinucleotide + Diphosphate | cytosol | - | ygfJ [SSON_3028] | -
MOGDS: Molybdopterin guanine dinucleotide synthase | GTP + H+ + Molybdenum cofactor → Molybdopterin guanine dinucleotide + Diphosphate | cytosol | - | mobA [SSON_4029] or (mobA [SSON_4029] and mobB [SSON_4028]) | -
WCOS: Tungsten pterin cofactor synthase | 2 H+ + Adenylated molybdopterin + Tungstate → AMP + Copper + H2O + Tungsten binding cofactor | cytosol | - | moeA [SSON_0809] | -
THZPSN: Thiazole phosphate synthesis | ATP + L-Cysteine + 1-deoxy-D-xylulose 5-phosphate + L-Tyrosine → 4-Hydroxy-benzyl alcohol + 4-Methyl-5-(2-phosphoethyl)-thiazole + L-Alanine + AMP + CO2 + H2O + H+ + Diphosphate | cytosol | - | yfhO [SSON_2612] and thiF [SSON_4165] and (thiH [SSON_4162] and thiG [SSON_4163]) and yajK [SSON_0400] and thiS [SSON_4164] | -
GLUCYS: Gamma-glutamylcysteine synthetase | ATP + L-Cysteine + L-Glutamate → ADP + Gamma-L-Glutamyl-L-cysteine + H+ + Phosphate | cytosol | 6.3.2.2 | gshA [SSON_2832] | -
GTHS: Glutathione synthetase | ATP + Gamma-L-Glutamyl-L-cysteine + Glycine → ADP + Reduced glutathione + H+ + Phosphate | cytosol | 6.3.2.3 | gshB [SSON_3101] | -
FALGTHLs: Formaldehyde glutathione ligase (spontaneous) | Formaldehyde + Reduced glutathione ⇌ Hydroxymethylglutathione | cytosol | 4.4.1.22 | none (spontaneous) | -
FALDH2: Formaldehyde dehydrogenase | Hydroxymethylglutathione + NAD+ ⇌ S-Formylglutathione + H+ + NADH | cytosol | 1.1.1.284 | adhC [SSON_0335] | -
SFGTHi: S-Formylglutathione hydralase | S-Formylglutathione + H2O → Formate + Reduced glutathione + H+ | cytosol | 3.1.2.12 | yeiG [SSON_2210] or yaiM [SSON_0334] | -
GTHOr: Glutathione oxidoreductase | Oxidized glutathione + H+ + NADPH ⇌ 2 Reduced glutathione + NADP+ | cytosol | 1.8.1.7 | gor [SSON_3735] | -
GLUTRS: Glutamyl-tRNA synthetase | ATP + L-Glutamate + TRNA (Glu) → AMP + L-Glutamyl-tRNA(Glu) + Diphosphate | cytosol | 6.1.1.17, 6.1.1.24 | gltX [SSON_2491] | -
GLUTRR: Glutamyl-tRNA reductase | L-Glutamyl-tRNA(Glu) + H+ + NADPH → L-Glutamate 1-semialdehyde + NADP+ + TRNA (Glu) | cytosol | 1.2.1.70 | hemA [SSON_1968] | -
G1SAT: Glutamate-1-semialdehyde aminotransferase | L-Glutamate 1-semialdehyde ⇌ 5-Amino-4-oxopentanoate | cytosol | 5.4.3.8 | hemL [SSON_0166] | -
PPBNGS: Porphobilinogen synthase | 2 5-Amino-4-oxopentanoate → 2 H2O + H+ + Porphobilinogen | cytosol | 4.2.1.24 | hemB [SSON_0347] | -
HMBS: Hydroxymethylbilane synthase | H2O + 4 Porphobilinogen → Hydroxymethylbilane + 4 Ammonium | cytosol | 2.5.1.61, 4.3.1.8 | hemC [SSON_3977] | -
UPP3S: Uroporphyrinogen-III synthase | Hydroxymethylbilane → H2O + Uroporphyrinogen III | cytosol | 4.2.1.75 | hemD [SSON_3976] | -
UPP3MT: Uroporphyrinogen methyltransferase | 2 S-Adenosyl-L-methionine + Uroporphyrinogen III → 2 S-Adenosyl-L-homocysteine + Dihydrosirohydrochlorin + H+ | cytosol | 2.1.1.107 | hemX [SSON_3975] or cysG [SSON_3499] | -